7-cyano-7-deazaguanine biosynthesis in Methanococcus maripaludis (strain C6 / ATCC BAA-1332)

Class: Purine metabolism

Member: 7-cyano-7-deazaguanine synthase, gene queC (MmarC6_0729), UniProt A9A873, EC 6.3.4.20
  7-carboxy-7-carbaguanine + NH4(+) + 2 ATP => 7-cyano-7-carbaguanine + 2 AMP + 2 diphosphate + 2 H(+) [RHEA:27982]
  7-carboxy-7-carbaguanine + ATP + H(+) => 7-carboxyadenylyl-7-carbaguanine + diphosphate [RHEA:85175]
  7-carboxyadenylyl-7-carbaguanine + NH4(+) => 7-amido-7-carbaguanine + AMP + 2 H(+) [RHEA:85179]
  7-amido-7-carbaguanine + ATP => 7-iminomethyladenylyl-7-carbaguanine + diphosphate [RHEA:85183]
  7-iminomethyladenylyl-7-carbaguanine => 7-cyano-7-carbaguanine + AMP + H(+) [RHEA:85187]
  Cofactors: Zn(2+)
  Function: Catalyzes the ATP-dependent conversion of 7-carboxy-7-deazaguanine (CDG) to 7-cyano-7-deazaguanine (preQ(0)).
  Evidence for the pathway: by sequence model
